The proposed hypothetical model for the apple bud dormancy process
Spring Is Coming: Genetic Analyses of the Bud Break Date Locus Reveal Candidate Genes From the Cold Perception Pathway to Dormancy Release in Apple (Malus × domestica Borkh.). Yohanna Evelyn Miotto, et al. Front Plant Sci. 2019;10:33. PMC6423911, F3

The proposed hypothetical model for the apple bud dormancy process. The model depicts schematically the dormancy stages from dormancy establishment to bud break. Environmental stimuli are presented above the dormancy stages. Potential regulatory roles of candidate genes are shown in dark blue boxes. Green arrows indicate putative transcriptional activation while T end red bars represent repression activity. The orange star-shaped form represents source of energy. Post-translational modification of MdoICE1 (phosphorylation and stabilization) upon stimuli is indicated with P embedded in red.
